# Microtubule associated monoxygenase, calponin and LIM domain containing 1 (gene MICAL1, UniProt A2VDL7, BMDBP02521)

Organism: Bos taurus
Type: enzyme
EC: 1.14.13.225, 1.6.3.1
General function: Involved in monooxygenase activity

## Associated metabolites
Zinc